MNXR185854: reaction in the MetaNetX namespace

Reaction: N1-Hydroxy-roquefortine C + Flavin + H2O = (4E)-4-(1H-Imidazol-5-ylmethylidene)-9-(2-methylbut-3-en-2-yl)-2,5,16-triazatetracyclo[7.7.0.02,7.010,15]hexadeca-10,12,14-triene-3,6-dione + Reduced flavin + O2
Not balanced or not checked.
Compounds:
- N1-Hydroxy-roquefortine C (MNXM1100782; chebi:181953), C22H23N5O3, charge 0, SMILES C=CC(C)(C)C12CC3C(=O)N/C(=C/C4=CN=CN4)C(=O)N3C1N(O)C1=C2C=CC=C1
- Flavin (MNXM729101; seedM:cpd11630), C12H9N4O2*, charge 0, SMILES [*]N1C2=CC(C)=C(C)C=C2N=C2C(=O)NC(=O)N=C21
- H2O (WATER; mnx:WATER), H2O, charge 0, SMILES [H]O[H]
- (4E)-4-(1H-Imidazol-5-ylmethylidene)-9-(2-methylbut-3-en-2-yl)-2,5,16-triazatetracyclo[7.7.0.02,7.010,15]hexadeca-10,12,14-triene-3,6-dione (MNXM1100969; chebi:182411), C22H23N5O2, charge 0, SMILES C=CC(C)(C)C12CC3C(=O)N/C(=C/C4=CN=CN4)C(=O)N3C1NC1=C2C=CC=C1
- Reduced flavin (MNXM728242; seedM:cpd21035), C12H11N4O2*, charge 0, SMILES [*]N1C2=CC(C)=C(C)C=C2NC2C(=O)NC(=O)N=C21
- O2 (MNXM735438; chebi:15379), O2, charge 0, SMILES O=O

The same reaction in each source database:
- ModelSEED rxn44657: O2 + Reduced flavin + roquefortine C = H2O + H+ + Flavin + N1-hydroxy-roquefortine C
